CHCHD3 (Homo sapiens): relations recorded in Comparative Toxicogenomics Database
Gene-to-gene relations here were derived automatically, often by joining two papers through a shared chemical. They need not mean that one gene acts on the other.

CHCHD3 has its state changed by AQP7 [PMID 11972053, 32406909]; AQP9 [PMID 11972053, 19341753, 32406909]; AS3MT [PMID 28537708, 32406909]; CTSL [PMID 23968587, 32406909]; GSTO1 [PMID 16930657, 32406909]; OGA; PNP [PMID 12928150, 19248796, 32406909]; SLCO1B1 [PMID 16479312, 32406909].
CHCHD3 is affected by 2-methylcholine [PMID 21179406]; 4,4'-sulfonyldiphenol [PMID 31945527, 34186270]; 5-aza-2'-deoxycytidine [PMID 23300844]; Arsenic [PMID 32525701]; Bisphenol B [PMID 34186270]; FR900359 [PMID 37730182]; acrolein [PMID 32699268]; all-trans-retinoic acid [PMID 33167477]; alpha-pinene [PMID 32699268]; arsenite(3-) [PMID 32406909]; atrazine [PMID 22378314]; benzo[a]pyrene [PMID 20064835, 20106945, 21632981, 21715664]; bisphenol A [PMID 31601247, 34186270, 37567409]; bisphenol F [PMID 34186270]; cisplatin [PMID 19561079, 23300844, 24280081, 27392435]; coumarin [PMID 35688186]; cyclosporin A [PMID 20106945]; doxorubicin [PMID 29803840]; enzyme inhibitor [PMID 23301498]; hexadecanoic acid [PMID 28073184]; ivermectin [PMID 32959892]; okadaic acid [PMID 19397276]; ozone [PMID 32699268]; sodium arsenite [PMID 33939924]; sodium dichromate [PMID 17685462].
CHCHD3 is affected by temozolomide [PMID 31758290]; valproic acid [PMID 15901671, 23179753, 25979313, 29154799]; volatile organic compound [PMID 32699268].
CHCHD3 is in a complex with CAPRIN1; G3BP1.